# FMN regulon

Organism: Streptococcus mutans UA159
Source: RegPrecise 3
Regulator type: RNA regulatory element
Size: 2 genes in 1 operons
Method: comparative genomics reconstruction; positions are relative to the first gene's start codon

Regulated operons:
Operon ribU-SP_0489
  Element: CTTCAGGGCAGGGTG... at -323 (score 81.8)
  ribU (SMU.1703c): Substrate-specific component RibU of riboflavin ECF transporter
  SP_0489 (SMU.1702c): Membrane-associated phospholipid phosphatase

Biological process: Riboflavin biosynthesis
Effector: Flavin mononucleotide
Regulator family: RF00050
Regulog: FMN - Streptococcaceae
